PALM (paralemmin)
Signalling relations curated in SPIKE. Organism: Homo sapiens.

- Upstream: MIR122 inhibits (-) PALM. Luciferase activity assay [Tsai 2009, PMID 19296470]